Caption: Activation of an NB-LRR immune receptor in plants by a pathogen effector leads to induction of multiple signalling pathways. A major event of the induction is the accumulation of SA at the infection site. At the high level of SA, NPR3 can interact with its substrate NPR1 to remove its repression on ETI and on crosstalk inhibition of the JA signalling pathway. Both NPR3 and NPR4 can also interact with JAZ proteins in an SA-enhanced manner leading to the degradation of JAZs. This results in activation of de novo JA synthesis of JA and amplification of the JA signalling through the canonical pathway. Activation of both SA- and JA-signalling pathways during ETI enables plants to use this PCD-associated defence strategy against biotrophic pathogens without making them vulnerable to necrotrophic pathogens. The blue triangle shape in the graph represents an unknown signal that may affect the degradation of JAZ1 through NPR3 and NPR4.
Paper: Salicylic acid receptors activate jasmonic acid signalling through a non-canonical pathway to promote effector-triggered immunity. Lijing Liu, et al. Nat Commun. 2016;7:13099. PMC5062614, Figure 6
Pathway figure: Salicylic acid receptors activate jasmonic acid signalling through a non-canonical pathway to promote effector-triggered immunity
